L-arginine degradation via ADI pathway in Thermoplasma volcanium (strain ATCC 51530 / DSM 4299 / JCM 9571 / NBRC 15438 / GSS1)

Class: Amino-acid degradation

Sub-pathway: carbamoyl phosphate from L-arginine
Step 2 of 2: Ornithine carbamoyltransferase, catabolic, gene arcB (TV0273), UniProt Q97C32, EC 2.1.3.3
  carbamoyl phosphate + L-ornithine = L-citrulline + phosphate + H(+) [RHEA:19513]
  Location: Cytoplasm
  Function: Reversibly catalyzes the transfer of the carbamoyl group from carbamoyl phosphate (CP) to the N(epsilon) atom of ornithine (ORN) to produce L-citrulline.
  Evidence for the pathway: by sequence model
